Reactions of EC class no EC number outside named pathways (BKMS-react) (part 10 of 12)

1581. (2R)-2-hydroxy-3-methylbutanoyl-[3-methyl-2-oxobutanoyl-carrier protein] + NADP+ = 3-methyl-2-oxobutanoyl-[3-methyl-2-oxobutanoyl-carrier protein] + NADPH + H+
   enzyme: no enzyme assigned
   note: natural substrates, protein
   ids: MetaCyc RXN-22850
1582. pyruvate + ATP + H+ = (pyruvoyl)adenylate + diphosphate
   enzyme: no enzyme assigned
   note: natural substrates
   ids: MetaCyc RXN-22851
1583. (pyruvoyl)adenylate + holo-[pyruvoyl-carrier protein] = pyruvoyl-[pyruvoyl-carrier protein] + AMP + H+
   enzyme: no enzyme assigned
   note: natural substrates, protein
   ids: MetaCyc RXN-22852
1584. S-lactoyl-[pyruvoyl-carrier protein] + NADP+ = pyruvoyl-[pyruvoyl-carrier protein] + NADPH + H+
   enzyme: no enzyme assigned
   note: natural substrates, protein
   ids: MetaCyc RXN-22854
1585. (L-valyl)adenylate = (D-valyl)adenylate
   enzyme: no enzyme assigned
   note: natural substrates
   ids: MetaCyc RXN-22866
1586. nitric oxide = nitrous oxide + dioxygen
   enzyme: no enzyme assigned
   note: This is a hypothetical reaction that occurs in the archaeon |FRAME: TAX-338192|. It is a rare oxygen-producing reaction, which allows the organism to carry out |FRAME: AMMOXID-PWY "oxygen-dependent ammonia oxidation"| under anoxic conditions |CITS: [34990242]|.; natural substrates
   ids: MetaCyc RXN-22905
1587. (R)-4'-phosphopantothenate + CTP + H+ = (R)-4'-phosphopantothenoyl-cytidylate + diphosphate
   enzyme: no enzyme assigned
   note: natural substrates
   ids: MetaCyc RXN-22914
1588. (R)-4'-phosphopantothenoyl-cytidylate + L-cysteine = (R)-4'-phosphopantothenoyl-L-cysteine + CMP + H+
   enzyme: no enzyme assigned
   note: natural substrates
   ids: MetaCyc RXN-22915
1589. (S-adenosyl-L-methionyl)adenylate + holo-[S-adenosyl-L-methionyl-carrier protein] = S-adenosyl-L-methionine-[ S-adenosyl-L-methionyl-carrier protein] + AMP + H+
   enzyme: no enzyme assigned
   note: natural substrates, protein
   ids: MetaCyc RXN-22922
1590. 3-amino-5-hydroxybenzoate + ATP + H+ = 3-amino-5-hydroxybenzoyl-adenylate + diphosphate
   enzyme: no enzyme assigned
   note: natural substrates
   ids: MetaCyc RXN-22929
1591. 3-amino-5-hydroxybenzoyl-adenylate + soluble [acyl-carrier protein] = 3-amino-5-hydroxybenzoyl-[acyl-carrier protein] + AMP + H+
   enzyme: no enzyme assigned
   note: natural substrates, generic, protein
   ids: MetaCyc RXN-22930
1592. plastoquinol + oxidized plastocyanin = semiplastoquinone + reduced plastocyanin + H+
   enzyme: no enzyme assigned
   note: natural substrates, generic
   ids: MetaCyc RXN-22952
1593. [protein]-3-O-(L-glutamyl)-L-serine = [protein]-2-aminoprop-2-enoate + L-glutamate + H+
   enzyme: no enzyme assigned
   note: natural substrates, protein
   ids: MetaCyc RXN-22987
1594. L-glutamyl-[tRNAGlu] + [protein]-serine = tRNAglu + [protein]-3-O-(L-glutamyl)-L-serine
   enzyme: no enzyme assigned
   note: natural substrates, nucleotide, protein
   ids: MetaCyc RXN-22988
1595. L-glutamyl-[tRNAGlu] + [protein]-L-threonine = tRNAglu + [protein]-3-O-(L-glutamyl)-L-threonine
   enzyme: no enzyme assigned
   note: natural substrates, nucleotide, protein
   ids: MetaCyc RXN-22990
1596. [protein]-3-O-(L-glutamyl)-L-threonine = [protein]-dehydrobutyrine + L-glutamate + H+
   enzyme: no enzyme assigned
   note: natural substrates, protein
   ids: MetaCyc RXN-22992
1597. L-tyrosine + ATP + H+ = (L-tryrosyl)adenylate + diphosphate
   enzyme: no enzyme assigned
   note: natural substrates
   ids: MetaCyc RXN-23088
1598. (L-tryrosyl)adenylate + holo-[L-tyrosyl-carrier protein] = L-tyrosyl-[L-tyrosyl-carrier protein] + AMP + H+
   enzyme: no enzyme assigned
   note: natural substrates, protein
   ids: MetaCyc RXN-23089
1599. 3-N-methylgalacamine + ADP-6''-amino-6''-deoxy-D-glycero-alpha-D-galacto-heptose = 2'-epi-hygromycin C + ADP + H+
   enzyme: no enzyme assigned
   note: natural substrates
   ids: MetaCyc RXN-23142
1600. galacamine = talamine
   enzyme: no enzyme assigned
   note: natural substrates
   ids: MetaCyc RXN-23146
1601. menaquinol + oxidized type I cytochrome c3 = menaquinone + reduced type I cytochrome c3 + H+
   enzyme: no enzyme assigned
   note: natural substrates, generic, protein
   ids: MetaCyc RXN-23228
1602. (2E)-unsaturated fatty acid + ATP + H+ = (2E)-unsaturated fatty acyl-adenylate + diphosphate
   enzyme: no enzyme assigned
   note: natural substrates, generic
   ids: MetaCyc RXN-23243
1603. (2E)-unsaturated fatty acyl-adenylate + soluble [acyl-carrier protein] = (2E)-unsaturated fatty acyl-[acp] + AMP + H+
   enzyme: no enzyme assigned
   note: natural substrates, generic, protein
   ids: MetaCyc RXN-23244
1604. (3R)-3-isocyanyl-fatty acid + ATP + H+ = (3R)-3-isocyanyl-fatty acyl-adenylate + diphosphate
   enzyme: no enzyme assigned
   note: natural substrates, generic
   ids: MetaCyc RXN-23245
1605. (3R)-3-isocyanyl-fatty acyl-adenylate + soluble [acyl-carrier protein] = (3R)-3-isocyanyl-fatty acyl-[acp] + AMP + H+
   enzyme: no enzyme assigned
   note: natural substrates, generic, protein
   ids: MetaCyc RXN-23246
1606. 1,4-dihydroxy-2-naphthoate = 2-amino-3-carboxy-1,4-naphthoquinone
   enzyme: no enzyme assigned
   note: natural substrates
   ids: MetaCyc RXN-23260
1607. acyl-[acyl-carrier protein] + [protein]-L-lysine = [protein]-N6-acyl-L-lysine + soluble holo-[acyl-carrier protein]
   enzyme: no enzyme assigned
   note: natural substrates, generic, protein
   ids: MetaCyc RXN-23261
1608. puerarin + 3-dehydro-D-glucopyranose = 3''-dehydropuerarin + D-glucopyranose
   enzyme: no enzyme assigned
   note: natural substrates
   ids: MetaCyc RXN-23265
1609. 3'-dehydrocarminate = (2R,3R)-3,5-dihydroxy-2-(hydroxymethyl)-2,3-dihydropyran-4-one + kermesate
   enzyme: no enzyme assigned
   note: natural substrates
   ids: MetaCyc RXN-23266
1610. (2R,3R)-3,5-dihydroxy-2-(hydroxymethyl)-2,3-dihydropyran-4-one + H2O = 3-dehydro-D-glucopyranose
   enzyme: no enzyme assigned
   note: natural substrates
   ids: MetaCyc RXN-23267
1611. 3,3'-cyclic GMP-AMP + H2O = 5'-pApG-3' + H+
   enzyme: no enzyme assigned
   note: natural substrates
   ids: MetaCyc RXN-23274
1612. 3-deoxy-L-glycero-tetronate + H2O = (2R)-2,4-dihydroxybutanoate + H+
   enzyme: no enzyme assigned
   note: natural substrates
   ids: MetaCyc RXN-23275
1613. nitric oxide + superoxide = peroxynitrite
   enzyme: no enzyme assigned
   note: natural substrates
   ids: MetaCyc RXN-23276
1614. (R)-mevalonate + H+ = mevalonolactone + H2O
   enzyme: no enzyme assigned
   note: |FRAME: CPD-25877 Mevalonolactone| is the δ-lactone form of |FRAME: MEVALONATE|. At physiological pH, an equilibrium exists between the acid and the δ-lactone form, which is formed through internal condensation of the terminal alcohol and carboxylic acid functional groups. Under physiological conditions |FRAME: MEVALONATE| is the predominant form |CITS: [28964033]|.; natural substrates
   ids: MetaCyc RXN-23292
1615. ATP + microcin C precursor peptide (MccA) + H2O = microcin C intermediate 4 + diphosphate + AMP + H+
   enzyme: no enzyme assigned
   note: natural substrates, generic
   ids: MetaCyc RXN-23328
1616. microcin C + H2O = N-formyl-L-methionyl-L-arginyl-L-threonylglycyl-L-asparaginyl-L-alanine + 5'-O-{(3-aminopropoxy)[L-alpha-aspartyl)amino]phosphoryl}adenosine
   enzyme: no enzyme assigned
   note: natural substrates
   ids: MetaCyc RXN-23331
1617. ATP + [ubiquitin] C-terminal glycine + H+ = [ubiquitin] C-terminal glycine adenylate + diphosphate
   enzyme: no enzyme assigned
   note: natural substrates, protein
   ids: MetaCyc RXN-23332
1618. [ubiquitin] C-terminal glycine adenylate + [E1 ubiquitin-activating enzyme]-L-cysteine = [E1 ubiquitin-activating enzyme]-S-ubiquitinyl-L-cysteine + AMP + H+
   enzyme: no enzyme assigned
   note: natural substrates, protein
   ids: MetaCyc RXN-23333
1619. (4E)-2-methyl-6-methylidenenona-2,4-dienyl-quinolinone B = yaequinolone J1
   enzyme: no enzyme assigned
   note: natural substrates
   ids: MetaCyc RXN-23359
1620. (4E)-2-methyl-6-methylidenenona-2,4-dienyl-quinolinone B = yaequinolone J2
   enzyme: no enzyme assigned
   note: natural substrates
   ids: MetaCyc RXN-23360
1621. (3S)-4-methyl-3-(2-phenylethyl)-1,3-dihydro-1,4-benzodiazepine-2,5-dione = 3-methyl-2-(2-phenylethyl)quinazolin-4-one + formaldehyde
   enzyme: no enzyme assigned
   note: natural substrates
   ids: MetaCyc RXN-23361
1622. octanoyl-[acp] + aminomalonyl-[L-seryl-carrier protein] + NADPH + H+ = (2S)-2-aminodecanoyl-[L-seryl-carrier protein ClbE] + soluble [acyl-carrier protein] + CO2 + H2O + NADP+
   enzyme: no enzyme assigned
   note: natural substrates, generic, protein
   ids: MetaCyc RXN-23363
1623. malonyl-[acp] + (2S)-2-aminodecanoyl-[L-seryl-carrier protein ClbE] + H+ = (4S)-4-amino-3-oxododecanoyl-[L-seryl-carrier protein ClbE] + CO2 + soluble [acyl-carrier protein]
   enzyme: no enzyme assigned
   note: natural substrates, generic, protein
   ids: MetaCyc RXN-23366
1624. (4S)-4-amino-3-oxododecanoyl-[L-seryl-carrier protein ClbE] + NADPH + H+ = (3S,4S)-4-amino-3-hydroxydodecanoyl-[L-seryl-carrier protein ClbE] + NADP+
   enzyme: no enzyme assigned
   note: natural substrates, protein
   ids: MetaCyc RXN-23367
1625. (3S,4S)-4-amino-3-hydroxydodecanoyl-[L-seryl-carrier protein ClbE] = (4S,5S)-4-hydroxy-5-octylpyrrolidin-2-one + holo-[L-seryl-carrier protein ClbE] + H+
   enzyme: no enzyme assigned
   note: natural substrates, protein
   ids: MetaCyc RXN-23368
1626. L-citrulline + H2O = L-ornithine + carbamate
   enzyme: no enzyme assigned
   note: natural substrates
   ids: MetaCyc RXN-23370
1627. di-homo-gamma-linolenate + dioxygen = prostaglandin G1
   enzyme: no enzyme assigned
   note: natural substrates
   ids: MetaCyc RXN-23446
1628. prostaglandin G1 + reduced two electron carrier = prostaglandin H1 + oxidized electron carrier + H2O
   enzyme: no enzyme assigned
   note: natural substrates, generic
   ids: MetaCyc RXN-23447
1629. H+ + (3S)-hydroxyadipyl-CoA = 3,6-lactone of 3-hydroxyadinyl-CoA + H2O
   enzyme: no enzyme assigned
   note: natural substrates
   ids: MetaCyc RXN-2441
1630. D-glyceraldehyde 3-phosphate = D-ribulose 5-phosphate
   enzyme: no enzyme assigned
   note: natural substrates
   ids: MetaCyc RXN-2785
1631. hydrazine + H2O + H+ = ammonium + hydroxylamine
   enzyme: no enzyme assigned
   note: natural substrates
   ids: MetaCyc RXN-3461
1632. isofucosterol = Delta24-25-sitosterol
   enzyme: no enzyme assigned
   note: natural substrates
   ids: MetaCyc RXN-4221
1633. chalinasterol = 24-methyldesmosterol
   enzyme: no enzyme assigned
   note: natural substrates
   ids: MetaCyc RXN-4222
1634. sitosterol + NADP+ = Delta24-25-sitosterol + NADPH + H+
   enzyme: no enzyme assigned
   note: natural substrates
   ids: MetaCyc RXN-4224
1635. S-adenosyl-L-methionine + lathosterol = H+ + 4alpha-methyl-5alpha-cholest-7-en-3beta-ol + S-adenosyl-L-homocysteine
   enzyme: no enzyme assigned
   note: natural substrates
   ids: MetaCyc RXN-4287
1636. isopentenyl adenosine + H2O + oxidized electron carrier = trans-zeatin riboside + reduced two electron carrier
   enzyme: no enzyme assigned
   note: natural substrates, generic
   ids: MetaCyc RXN-4316
1637. 2-amino-4-carboxypyrimidine + L-alanine + oxidized electron carrier + H+ = lathyrine + CO2 + reduced two electron carrier
   enzyme: no enzyme assigned
   note: natural substrates, generic
   ids: MetaCyc RXN-48
1638. xanthine + H+ = xanthine + H+
   enzyme: no enzyme assigned
   note: natural substrates
   ids: MetaCyc RXN-5076,TRANS-RXN-206
1639. 1,4-dihydrodipicolinate + oxidized electron carrier = dipicolinate + reduced two electron carrier
   enzyme: no enzyme assigned
   note: natural substrates, generic
   ids: MetaCyc RXN-5321
1640. UDP-alpha-D-glucose + NADPH + H+ = UDP-beta-L-rhamnose + NADP+ + H2O
   enzyme: no enzyme assigned
   note: natural substrates
   ids: MetaCyc RXN-5482
1641. NAD+ = NAD+
   enzyme: no enzyme assigned
   note: natural substrates
   ids: MetaCyc RXN-5802
1642. campesterol + NADP+ = 24-methyldesmosterol + NADPH + H+
   enzyme: no enzyme assigned
   note: natural substrates
   ids: MetaCyc RXN-708
1643. flavanone + dioxygen + reduced [NADPH-hemoprotein reductase] = 3'-hydroxy flavanone + oxidized [NADPH-hemoprotein reductase] + H2O
   enzyme: no enzyme assigned
   note: The 3',5'-dihydroxyflavanone is formed via the 3'-hydroxyflavanone.  In Petunia hybrida the enzyme acts on naringenin, eriodictyol, dihydroquercetin (taxifolin) and dihydrokaempferol (aromadendrin).  The enzyme catalyzes the hydroxylation of 5,7,4'-trihydroxyflavanone (naringenin) at either the 3' position to form eriodictyol or at both the 3' and 5' positions to form 5,7,3',4',5'-pentahydroxyflavanone (dihydrotricetin).  The enzyme also catalyzes the hydroxylation of 3,5,7,3',4'-pentahydroxyflavanone (taxifolin) at the 5' position, forming ampelopsin.  NADH is not a good substitute for NADPH.; natural substrates, generic, protein
   ids: MetaCyc RXN-7783
1644. heme b + hydrogen peroxide = heme d
   enzyme: no enzyme assigned
   note: natural substrates
   ids: MetaCyc RXN-8073
1645. proanthocyanidin + (2R,3S,4S)-leucocyanidin = proanthocyanidin + H2O
   enzyme: no enzyme assigned
   note: natural substrates
   ids: MetaCyc RXN-8107
1646. 2-oxoadipate + H2O = glutarate + CO2
   enzyme: no enzyme assigned
   note: This reaction was suggested to involve a decarboxylation, although the complete equation remains unknown |CITS: [16237033][17259313]|.; natural substrates
   ids: MetaCyc RXN-8167
1647. sulfur(0) + sulfur-binding protein = sulfurylated sulfur-binding protein
   enzyme: no enzyme assigned
   note: Fukumori et al showed that the sulfur liberated by the thiosulfate-cleaving enzyme of |FRAME: TAX-921| is bound by a small, labile protein, with a molecular mass between 10 and 20 kDa, that could transfer the sulfur to the sulfur-oxidizing protein |CITS: [2612884]|.; natural substrates, protein
   ids: MetaCyc RXN-8210
1648. H+ + sulfite = hydrogensulfite
   enzyme: no enzyme assigned
   note: natural substrates
   ids: MetaCyc RXN-8315
1649. Cu:pyrimidine-2,6-bis(thiocarboxylate) + carbon tetrachloride = Cu:pyrimidine-2,6-bis(thiocarboxylate) radical + trichloromethyl radical
   enzyme: no enzyme assigned
   note: natural substrates
   ids: MetaCyc RXN-8394
1650. Cu:pyrimidine-2,6-bis(thiocarboxylate) radical + trichloromethyl radical = trichloromethylthioester of Cu:pyrimidine-2,6-bis(thiocarboxylate)
   enzyme: no enzyme assigned
   note: natural substrates
   ids: MetaCyc RXN-8395
1651. trichloromethanethiol = H+ + thiophosgene + chloride
   enzyme: no enzyme assigned
   note: natural substrates
   ids: MetaCyc RXN-8397
1652. thiophosgene + hydrogen sulfide = H+ + carbon disulfide + chloride
   enzyme: no enzyme assigned
   note: natural substrates
   ids: MetaCyc RXN-8398
1653. trichloromethyl radical + reduced two electron carrier = chloroform + oxidized electron carrier
   enzyme: no enzyme assigned
   note: natural substrates, generic
   ids: MetaCyc RXN-8402
1654. emodin = chrysophanol
   enzyme: no enzyme assigned
   note: natural substrates
   ids: MetaCyc RXN-8404
1655. (2E,6E)-farnesyl diphosphate = (+)-beta-muurolene + diphosphate
   enzyme: no enzyme assigned
   note: natural substrates
   ids: MetaCyc RXN-8596
1656. [protein] N6,N6-dimethyl-L-lysine + 2-oxoglutarate + dioxygen = [protein] N6-methyl-L-lysine + succinate + formaldehyde + CO2
   enzyme: no enzyme assigned
   note: Of the seven potential methylation sites in histones H3 (K4, K9, K27, K36, K79) and H4 (K20, R3) from HeLa cells, the enzyme is specific for Lys-36.  Lysine residues exist in three methylation states (mono-, di- and trimethylated).  The enzyme preferentially demethylates the dimethyl form of Lys-36 (K36me2), which is its natural substrate, to form the monomethyl and unmethylated forms of Lys-36.  It can also demethylate the monomethyl- but not the trimethyl form of Lys-36.; natural substrates, protein
   ids: MetaCyc RXN-8660
1657. 3'-hydroxy flavanone + reduced [NADPH-hemoprotein reductase] + dioxygen = 3,5'-dihydroxy isoflavanone + oxidized [NADPH-hemoprotein reductase] + H2O
   enzyme: no enzyme assigned
   note: The 3',5'-dihydroxyflavanone is formed via the 3'-hydroxyflavanone.  In Petunia hybrida the enzyme acts on naringenin, eriodictyol, dihydroquercetin (taxifolin) and dihydrokaempferol (aromadendrin).  The enzyme catalyzes the hydroxylation of 5,7,4'-trihydroxyflavanone (naringenin) at either the 3' position to form eriodictyol or at both the 3' and 5' positions to form 5,7,3',4',5'-pentahydroxyflavanone (dihydrotricetin).  The enzyme also catalyzes the hydroxylation of 3,5,7,3',4'-pentahydroxyflavanone (taxifolin) at the 5' position, forming ampelopsin.  NADH is not a good substitute for NADPH.; natural substrates, generic, protein
   ids: MetaCyc RXN-8671
1658. dihydrogeranylgeranyl bacteriopheophytin + NADP+ = geranylgeranyl bacteriopheophytin + NADPH + H+
   enzyme: no enzyme assigned
   note: natural substrates
   ids: MetaCyc RXN-8794
1659. tetrahydrogeranylgeranyl bacteriopheophytin + NADP+ = dihydrogeranylgeranyl bacteriopheophytin + NADPH + H+
   enzyme: no enzyme assigned
   note: natural substrates
   ids: MetaCyc RXN-8795
1660. bacteriopheophytin a + NADP+ = tetrahydrogeranylgeranyl bacteriopheophytin + NADPH + H+
   enzyme: no enzyme assigned
   note: natural substrates
   ids: MetaCyc RXN-8796
1661. (2Z,4E)-2-amino-5-methyl-muconate semialdehyde = 5-methyl-picolinate + H2O
   enzyme: no enzyme assigned
   note: natural substrates
   ids: MetaCyc RXN-8830
1662. simazine + dioxygen + reduced two electron carrier = deethylsimazine + acetaldehyde + H2O + oxidized electron carrier
   enzyme: no enzyme assigned
   note: natural substrates, generic
   ids: MetaCyc RXN-8935
1663. H+ + (S)-lactate = L-lactide + H2O
   enzyme: no enzyme assigned
   note: natural substrates
   ids: MetaCyc RXN-9067
1664. O-methylandrocymbine + NADPH = demecolcine + NADP+
   enzyme: no enzyme assigned
   note: The reaction is unbalanced.It is an hypothetical reaction.|CITS: [RUEFFER98]|; natural substrates
   ids: MetaCyc RXN-9208
1665. ubiquinone-7 + reduced two electron carrier = ubiquinol-7 + oxidized electron carrier
   enzyme: no enzyme assigned
   note: natural substrates, generic
   ids: MetaCyc RXN-9345
1666. ubiquinol-8 + oxidized electron carrier = ubiquinone-8 + reduced two electron carrier
   enzyme: no enzyme assigned
   note: natural substrates, generic
   ids: MetaCyc RXN-9346
1667. ubiquinol-9 + oxidized electron carrier = ubiquinone-9 + reduced two electron carrier
   enzyme: no enzyme assigned
   note: natural substrates, generic
   ids: MetaCyc RXN-9347
1668. ubiquinol-10 + oxidized electron carrier = ubiquinone-10 + reduced two electron carrier
   enzyme: no enzyme assigned
   note: natural substrates, generic
   ids: MetaCyc RXN-9348
1669. 2,3-dihydroxybenzoate + glycine + L-threonine + ATP = H+ + bacillibactin + diphosphate + AMP + H2O
   enzyme: no enzyme assigned
   note: natural substrates
   ids: MetaCyc RXN-9374
1670. S-adenosyl-L-methionine + 31-O-desmethylFK-506 = H+ + FK-506 + S-adenosyl-L-homocysteine
   enzyme: no enzyme assigned
   note: natural substrates
   ids: MetaCyc RXN-9383
1671. Fe(II)-nicotianamine = Fe(II)-nicotianamine
   enzyme: no enzyme assigned
   note: natural substrates
   ids: MetaCyc RXN-9473
1672. norfuraneol + formaldehyde = 4-hydroxy-5-methyl-2-methylene-3(2H)-furanone + H2O
   enzyme: no enzyme assigned
   note: natural substrates
   ids: MetaCyc RXN-9559
1673. norfuraneol + 1-propanal = (2E)-4-hydroxy-5-methyl-2-propylidene-3(2H)-furanone + H2O
   enzyme: no enzyme assigned
   note: natural substrates
   ids: MetaCyc RXN-9561
1674. norfuraneol + 1-butanal = (2E)-2-butylidene-4-hydroxy-5-methyl-3(2H)-furanone + H2O
   enzyme: no enzyme assigned
   note: natural substrates
   ids: MetaCyc RXN-9562
1675. ammonium = ammonium
   enzyme: no enzyme assigned
   note: natural substrates
   ids: MetaCyc RXN-9615
1676. angelicin = sphondin
   enzyme: no enzyme assigned
   note: natural substrates
   ids: MetaCyc RXN-9690
1677. angelicin = pimpinellin
   enzyme: no enzyme assigned
   note: natural substrates
   ids: MetaCyc RXN-9691
1678. sphondin = pimpinellin
   enzyme: no enzyme assigned
   note: natural substrates
   ids: MetaCyc RXN-9692
1679. GDP-alpha-D-mannuronate + H+ = GDP-guluronate
   enzyme: no enzyme assigned
   note: natural substrates
   ids: MetaCyc RXN-9838
1680. 3-chloro-5-methylcatechol + dioxygen = H+ + 2-chloro-4-methyl-cis,cis-muconate
   enzyme: no enzyme assigned
   note: natural substrates
   ids: MetaCyc RXN-9897
1681. D-threo-isocitrate + NADP+ = oxalosuccinate + NADPH + H+
   enzyme: no enzyme assigned
   note: The enzyme catalyzing this reaction has been named oxalosuccinate reductase (OSR) |CITS: [17076668]|.  However, in most organisms this is a partial reaction of |FRAME: ISOCITDEH-RXN "EC 1.1.1.42, isocitrate dehydrogenase (NADP+)"|, which catalyzes a two-step reaction:  |FRAME:RXN-9951|  |FRAME: RXN-8642|  with an overall reaction of  |FRAME: ISOCITDEH-RXN|; natural substrates
   ids: MetaCyc RXN-9951
1682. 7-hydroxy-4-isopropenyl-7-methyloxepan-2-one = 3-isopropenyl-6-oxoheptanoate + H+
   enzyme: no enzyme assigned
   note: natural substrates
   ids: MetaCyc RXN-9955
1683. N-acetylneuraminate = N-acetylneuraminate
   enzyme: no enzyme assigned
   note: natural substrates
   ids: MetaCyc RXN0-0
1684. Cd2+ = Cd2+
   enzyme: no enzyme assigned
   note: natural substrates
   ids: MetaCyc RXN0-10
1685. [glycine cleavage system lipoyl-carrier protein]-L-lysine + lipoyl-[acp] = [glycine-cleavage complex H protein] N6-[(R)-lipoyl]-L-lysine + soluble [acyl-carrier protein] + H+
   enzyme: no enzyme assigned
   note: natural substrates, generic, protein
   ids: MetaCyc RXN0-1138
1686. Zn2+ = Zn2+
   enzyme: no enzyme assigned
   note: natural substrates
   ids: MetaCyc RXN0-12
1687. ATP + alpha-D-ribose-1-phosphate = ADP + alpha-D-ribose 1,5-bisphosphate + H+
   enzyme: no enzyme assigned
   note: natural substrates
   ids: MetaCyc RXN0-1402
1688. Mn2+ = Mn2+
   enzyme: no enzyme assigned
   note: natural substrates
   ids: MetaCyc RXN0-16,TRANS-RXN0-487
1689. iron(III) dicitrate + H+ = iron(III) dicitrate + H+
   enzyme: no enzyme assigned
   note: natural substrates
   ids: MetaCyc RXN0-1684
1690. ferrichrome + H+ = ferrichrome + H+
   enzyme: no enzyme assigned
   note: natural substrates
   ids: MetaCyc RXN0-1701
1691. iron(III)-coprogen + H+ = iron(III)-coprogen + H+
   enzyme: no enzyme assigned
   note: natural substrates
   ids: MetaCyc RXN0-1702
1692. inosine + H+ = inosine + H+
   enzyme: no enzyme assigned
   note: natural substrates
   ids: MetaCyc RXN0-18
1693. long-chain fatty acid = long-chain fatty acid
   enzyme: no enzyme assigned
   note: natural substrates
   ids: MetaCyc RXN0-1802,TRANS-RXN0-443
1694. non-specific ion/solute = non-specific ion/solute
   enzyme: no enzyme assigned
   note: natural substrates
   ids: MetaCyc RXN0-1804,TRANS-RXN-86
1695. O-acetyl-L-serine = O-acetyl-L-serine
   enzyme: no enzyme assigned
   note: natural substrates
   ids: MetaCyc RXN0-1923
1696. L-cysteine = L-cysteine
   enzyme: no enzyme assigned
   note: natural substrates
   ids: MetaCyc RXN0-1924
1697. acetate + Na+ = acetate + Na+
   enzyme: no enzyme assigned
   note: natural substrates
   ids: MetaCyc RXN0-1981
1698. glyoxylate = glyoxylate
   enzyme: no enzyme assigned
   note: natural substrates
   ids: MetaCyc RXN0-1982
1699. UDP-MurNAc-L-Ala-gamma-D-Glu-meso-DAP-D-Ala + H2O = D-alanine + UDP-MurNAc-L-Ala-gamma-D-Glu-meso-DAP
   enzyme: no enzyme assigned
   note: natural substrates
   ids: MetaCyc RXN0-2061
1700. agmatine + L-arginine = agmatine + L-arginine
   enzyme: no enzyme assigned
   note: natural substrates
   ids: MetaCyc RXN0-2162
1701. guanosine + H+ = guanosine + H+
   enzyme: no enzyme assigned
   note: natural substrates
   ids: MetaCyc RXN0-22,TRANS-RXN-474
1702. ferrichrome = ferrichrome
   enzyme: no enzyme assigned
   note: natural substrates
   ids: MetaCyc RXN0-2241
1703. iron(III) dicitrate = iron(III) dicitrate
   enzyme: no enzyme assigned
   note: natural substrates
   ids: MetaCyc RXN0-2261
1704. Fe2+ + H+ = Fe2+ + H+
   enzyme: no enzyme assigned
   note: natural substrates
   ids: MetaCyc RXN0-2421
1705. hydrophilic solute or ion < 600 Da = hydrophilic solute or ion < 600 Da
   enzyme: no enzyme assigned
   note: natural substrates, generic
   ids: MetaCyc RXN0-2481
1706. chloride + H+ = chloride + H+
   enzyme: no enzyme assigned
   note: natural substrates
   ids: MetaCyc RXN0-2501
1707. hydrophilic solute < 900 Da = hydrophilic solute < 900 Da
   enzyme: no enzyme assigned
   note: natural substrates
   ids: MetaCyc RXN0-2542
1708. drug + Na+ = drug + Na+
   enzyme: no enzyme assigned
   note: natural substrates
   ids: MetaCyc RXN0-2561
1709. unstable RecA filament-DNA complex = stabilized RecA filament-DNA complex
   enzyme: no enzyme assigned
   note: natural substrates, nucleotide
   ids: MetaCyc RXN0-2606
1710. 2,3-dihydroxybenzoate + dioxygen = H+ + 2-carboxymuconate
   enzyme: no enzyme assigned
   note: natural substrates
   ids: MetaCyc RXN0-2943
1711. Cr6+ + NADPH + dioxygen = Cr3+ + NADP+ + superoxide + H+
   enzyme: no enzyme assigned
   note: natural substrates
   ids: MetaCyc RXN0-3381
1712. Cr6+ + NADH + dioxygen = Cr3+ + NAD+ + superoxide + H+
   enzyme: no enzyme assigned
   note: natural substrates
   ids: MetaCyc RXN0-3381_WOP
1713. Na+ + L-serine = Na+ + L-serine
   enzyme: no enzyme assigned
   note: natural substrates
   ids: MetaCyc RXN0-4083
1714. mRNA + H2O = RNase product with a 3' phosphate + RNase product with a 5' OH
   enzyme: no enzyme assigned
   note: natural substrates, generic, nucleotide, protein
   ids: MetaCyc RXN0-4701
1715. alpha-Kdo-(2->4)-alpha-Kdo-(2->6)-lipid IVA (E. coli) + ADP-L-glycero-beta-D-manno-heptose = H+ + heptosyl-Kdo2-lipid IVA + ADP
   enzyme: no enzyme assigned
   note: natural substrates
   ids: MetaCyc RXN0-5057
1716. glycolate + Na+ = glycolate + Na+
   enzyme: no enzyme assigned
   note: natural substrates
   ids: MetaCyc RXN0-5111
1717. lipopolysaccharide + dTDP-beta-L-rhamnose = rhamnosyl lipopolysaccharide + dTDP
   enzyme: no enzyme assigned
   note: natural substrates, generic, polymer
   ids: MetaCyc RXN0-5129
1718. H+ + D-serine = H+ + D-serine
   enzyme: no enzyme assigned
   note: natural substrates
   ids: MetaCyc RXN0-5130
1719. H+ + beta-alanine = H+ + beta-alanine
   enzyme: no enzyme assigned
   note: natural substrates
   ids: MetaCyc RXN0-5201
1720. H+ + L-alanine = H+ + L-alanine
   enzyme: no enzyme assigned
   note: natural substrates
   ids: MetaCyc RXN0-5202
1721. H+ + D-cycloserine = H+ + D-cycloserine
   enzyme: no enzyme assigned
   note: natural substrates
   ids: MetaCyc RXN0-5203
1722. nitrate + H+ + e- = nitrite + H2O
   enzyme: no enzyme assigned
   note: The enzyme, found in nitrite oxidizing bacteria, operate in the reverse direction.; natural substrates
   ids: MetaCyc RXN0-5242
1723. N,N'-diacetylchitobiose 6'-phosphate + H2O = N-acetyl-D-glucosamine 6-phosphate + N-acetyl-D-glucosamine
   enzyme: no enzyme assigned
   note: natural substrates
   ids: MetaCyc RXN0-5243
1724. ubiquinone + H+ + e- = ubiquinol
   enzyme: no enzyme assigned
   note: natural substrates
   ids: MetaCyc RXN0-5244,TRANS-RXN0-237
1725. ubiquinone-6 + H+ + e- = ubiquinol-6
   enzyme: no enzyme assigned
   note: natural substrates
   ids: MetaCyc RXN0-5244-yeast
1726. fumarate + H+ + e- = succinate
   enzyme: no enzyme assigned
   note: natural substrates
   ids: MetaCyc RXN0-5245,RXN1YI0-24
1727. CO2 + H+ + e- = formate
   enzyme: no enzyme assigned
   note: natural substrates
   ids: MetaCyc RXN0-5253
1728. menaquinone + H+ + e- = menaquinol
   enzyme: no enzyme assigned
   note: natural substrates
   ids: MetaCyc RXN0-5254,TRANS-RXN0-234
1729. glycerone phosphate + H+ + e- = sn-glycerol 3-phosphate
   enzyme: no enzyme assigned
   note: natural substrates
   ids: MetaCyc RXN0-5257
1730. pyruvate + H+ + e- = (R)-lactate
   enzyme: no enzyme assigned
   note: natural substrates
   ids: MetaCyc RXN0-5261
1731. dimethyl sulfoxide + H+ + e- = dimethyl sulfide + H2O
   enzyme: no enzyme assigned
   note: natural substrates
   ids: MetaCyc RXN0-5262
1732. trimethylamine N-oxide + H+ + e- = trimethylamine + H2O
   enzyme: no enzyme assigned
   note: natural substrates
   ids: MetaCyc RXN0-5263
1733. pyruvate + H+ + e- = (S)-lactate
   enzyme: no enzyme assigned
   note: natural substrates
   ids: MetaCyc RXN0-5269
1734. 4,6-pyr-alpha-D-Gal-(1rarr4)-beta-D-GlcA-(1rarr3)-2-O-Ac-alpha-D-Gal-(1rarr3)-alpha-L-Fuc-(1rarr4)-3-O-Ac-alpha-L-Fuc-(1rarr3)-alpha-D-Glc-PP-Und + lipid A-core oligosaccharide (E. coli K-12 core type) = E. coli MLPS + di-trans,octa-cis-undecaprenyl diphosphate + H+
   enzyme: no enzyme assigned
   note: natural substrates, generic, polymer
   ids: MetaCyc RXN0-5294
1735. D-ribofuranose = aldehydo-D-ribose
   enzyme: no enzyme assigned
   note: natural substrates
   ids: MetaCyc RXN0-5305
1736. ubiquinone-8 + H+ + e- = ubiquinol-8
   enzyme: no enzyme assigned
   note: natural substrates
   ids: MetaCyc RXN0-5309
1737. murein lipoprotein + peptidoglycan internal segment with (L-alanyl-gamma-D-glutamyl-meso-2,6-diaminopimeloyl-D-alanine) tetrapeptide = peptidoglycan tripeptide crosslinked to murein lipoprotein + D-alanine
   enzyme: no enzyme assigned
   note: natural substrates, generic, protein
   ids: MetaCyc RXN0-5401
1738. S-adenosyl-L-methionine + non-methylated ribosomal protein L11 = methylated ribosomal protein L11 + S-adenosyl-L-homocysteine
   enzyme: no enzyme assigned
   note: natural substrates, protein
   ids: MetaCyc RXN0-5419
1739. pre-crRNA = CRISPR RNA
   enzyme: no enzyme assigned
   note: natural substrates, nucleotide
   ids: MetaCyc RXN0-5435
1740. reduced thioredoxin + [2-Cys peroxiredoxin] with a disulfide bond = oxidized thioredoxin + [2-Cys peroxiredoxin] with reduced L-cysteine residues
   enzyme: no enzyme assigned
   note: Peroxiredoxins (Prxs) are a ubiquitous family of antioxidant proteins. They can be divided into three classes: typical 2-Cys, atypical 2-Cys and 1-Cys peroxiredoxins |CITS: [12517450]|. The peroxidase reaction comprises two steps centred around a redox-active cysteine called the peroxidatic cysteine. All three peroxiredoxin classes have the first step in common, in which the peroxidatic cysteine attacks the peroxide substrate and is oxidized to S-hydroxycysteine (a sulfenic acid) (see mechanism). The second step of the peroxidase reaction, the regeneration of cysteine from S-hydroxycysteine, distinguishes the three peroxiredoxin classes. For typical 2-Cys Prxs, in the second step, the peroxidatic S-hydroxycysteine from one subunit is attacked by the 'resolving' cysteine located in the C-terminus of the second subunit, to form an intersubunit disulfide bond, which is then reduced by one of several cell-specific thiol-containing reductants (R'-SH) (e.g. thioredoxin, AhpF, tryparedoxin or AhpD), completing the catalytic cycle. In the atypical 2-Cys Prxs, both the peroxidatic cysteine and its resolving cysteine are in the same polypeptide, so their reaction forms an intrachain disulfide bond |CITS: [12517450]|. To recycle the disulfide, known atypical 2-Cys Prxs appear to use thioredoxin as an electron donor |CITS: [10751410]|. The 1-Cys Prxs conserve only the peroxidatic cysteine, so that its oxidized form is directly reduced to cysteine by the reductant molecule |CITS: [9587003]|.; natural substrates, generic
   ids: MetaCyc RXN0-5468
1741. H+ + Fe2+ = H+ + Fe2+
   enzyme: no enzyme assigned
   note: natural substrates
   ids: MetaCyc RXN0-6
1742. nitrate + e- + H+ = nitrite + H2O
   enzyme: no enzyme assigned
   note: natural substrates
   ids: MetaCyc RXN0-6370
1743. D-glucono-1,5-lactone + e- + H+ = D-glucopyranose
   enzyme: no enzyme assigned
   note: natural substrates
   ids: MetaCyc RXN0-6372
1744. acetate + CO2 + H+ + e- = pyruvate + H2O
   enzyme: no enzyme assigned
   note: natural substrates
   ids: MetaCyc RXN0-6375
1745. orotate + H+ + e- = (S)-dihydroorotate
   enzyme: no enzyme assigned
   note: natural substrates
   ids: MetaCyc RXN0-6490
1746. 2-oxepin-2(3H)-ylideneacetyl-CoA + NADP+ + H2O = 3-oxo-5,6-didehydrosuberyl-CoA + NADPH + H+
   enzyme: no enzyme assigned
   note: natural substrates
   ids: MetaCyc RXN0-6511
1747. 3-phosphooxypyruvate + H2O = 3-hydroxypyruvate + phosphate
   enzyme: no enzyme assigned
   note: natural substrates
   ids: MetaCyc RXN0-6562
1748. 2-oxo carboxylate + ammonium + e- + H+ = D-amino acid + H2O
   enzyme: no enzyme assigned
   note: natural substrates, generic
   ids: MetaCyc RXN0-6678
1749. pyruvate + ammonium + H+ + e- = D-alanine + H2O
   enzyme: no enzyme assigned
   note: natural substrates
   ids: MetaCyc RXN0-6684
1750. 3-hydroxy-2,4-dioxopentyl phosphate + H2O = 3,4,4-trihydroxy-5-phosphooxypentan-2-one
   enzyme: no enzyme assigned
   note: natural substrates
   ids: MetaCyc RXN0-6720
1751. L-methionine + hydrogen peroxide = L-methionine S-oxide + H2O
   enzyme: no enzyme assigned
   note: Free methionine is readily oxidized to methionine sulfoxide by many reactive oxygen species, including the two-electron acceptor hydrogen peroxide, as shown here.; natural substrates
   ids: MetaCyc RXN0-6721
1752. N-(2,3-dihydroxybenzoyl)-L-serine trimer + H2O = N-(2,3-dihydroxybenzoyl)-L-serine + H+
   enzyme: no enzyme assigned
   note: natural substrates
   ids: MetaCyc RXN0-6944
1753. nitrite + H+ + e- = H2O + ammonium
   enzyme: no enzyme assigned
   note: natural substrates
   ids: MetaCyc RXN0-6954
1754. (S)-1-pyrroline-5-carboxylate + e- + H+ = L-proline
   enzyme: no enzyme assigned
   note: natural substrates
   ids: MetaCyc RXN0-7005
1755. H+ + L-methionine = H+ + L-methionine
   enzyme: no enzyme assigned
   note: natural substrates
   ids: MetaCyc RXN0-7050
1756. pyridoxamine 5'-phosphate + deaminated amino group donor = pyridoxal 5'-phosphate + aminated amino group donor
   enzyme: no enzyme assigned
   note: natural substrates, generic
   ids: MetaCyc RXN0-7074
1757. m7GTP + H2O = N7-methylguanosine 5'-phosphate + diphosphate + H+
   enzyme: no enzyme assigned
   note: natural substrates
   ids: MetaCyc RXN0-7079
1758. CTP + hydroxyl radical = 5-hydroxy-CTP + H2O
   enzyme: no enzyme assigned
   note: natural substrates
   ids: MetaCyc RXN0-7080
1759. 2-thiouridine34 in tRNA + 5,10-methylenetetrahydrofolate + ammonium + GTP + H2O = 5-(aminomethyl)-2-thiouridine34 in tRNA + 7,8-dihydrofolate + GDP + phosphate
   enzyme: no enzyme assigned
   note: natural substrates, nucleotide
   ids: MetaCyc RXN0-7083
1760. double stranded DNA + H2O = 5'-phosphooligonucleotide
   enzyme: no enzyme assigned
   note: natural substrates, generic, polymer, nucleotide
   ids: MetaCyc RXN0-7100
1761. N6-L-threonylcarbamoyladenine37 in tRNA + ATP = cyclic N6-L-threonylcarbamoyladenosine 37 in tRNA + ADP + phosphate
   enzyme: no enzyme assigned
   note: natural substrates, nucleotide
   ids: MetaCyc RXN0-7115
1762. 1-lysophosphatidylethanolamine + glycerophosphoglycerol = sn-glycero-3-phosphoethanolamine + lysophosphatidylglycerol
   enzyme: no enzyme assigned
   note: natural substrates
   ids: MetaCyc RXN0-7122